Oxyntomodulin biosynthesis in intestinal L cell (Human)
GO-CAM causal activity model. Organism: Homo sapiens.
2026-10-13: OXM hormone activity BP changed from GO:0016486 'peptide hormone processing' (the PCSK1 process that produces OXM, not one OXM acts in) to GO:0007189 'adenylate cyclase-activating G protein-coupled receptor signaling pathway', per the receptor-ligand guideline (ligand part_of the signaling it triggers); GO has no GLP1R- or GCGR-specific pathway term. Evidence IDA PMID:17395766 (OXM full agonist for GLP1R-mediated cAMP accumulation); receptor species not stated in the abstract, full text not checked. Matches the companion model gomodel:6ab067da00005905.
Built by claude4go with curator 2026-10-12. Source spec checked: all 8 accessions correct; GO:0019933 'cAMP-mediated signaling' is OBSOLETE (replaced here by GO:0007189 / GO:0141156); GO:0004930 -> GO:0038182 and GO:0003700 -> GO:0001228 for specificity. Abstract-level reading only, no full texts.
Caveats. (1) ADCY6 is a placeholder: the adenylate cyclase isoform coupled in the L cell is not established; the source spec said 'ADCY family'. (2) GPBAR1->Gs and Gs->ADCY6 are curator inferences (IC), not assays in L cells. (3) PKA is placed in the nucleus (CREB Ser133 phosphorylation), not the cytosol as in the source spec. (4) CPE C-terminal trim was deliberately NOT modelled: no evidence found that CPE acts on oxyntomodulin specifically. (5) The Wnt/TCF7L2-beta-catenin arm (PMID:15525634) is an alternative, L-cell-selective entry into GCG transcription and is not modelled here. (6) This chain is shared by all proglucagon-derived peptides; it is OXM-specific only at the PCSK1 output.
Evidence notes. Human experimental data DO exist for this chain, contrary to an all-ISS assumption: PMID:36343264 (PNAS 2022) genetically engineered human enteroendocrine organoids, PCSK1 knockout, LC-MS/MS -> IMP for the PCSK1 node; GPBAR1 MF is human IDA (PMID:12524422). Rodent anchors used as ISS: PMID:15085339 (dominant-negative PKA/CREB block proglucagon transcription, mouse STC-1), PMID:17698597 (PC1/3 switch -> OXM, mouse). PMID:9528943 (PC1 overexpression raises OXM) is a HAMSTER line (InR1-G9) with no MOD id, so it is cited here only as support, not as an ISS with/from source.
Ligand: bile acid anion (CHEBI:36235, pH-7.3 conjugate-base form; NOT CHEBI:3098 'bile acid', which is the neutral acid class) linked to GPBAR1 by 'is small molecule activator of' (RO:0012005), per the small-molecule-activated receptor pattern. IDA PMID:12524422 (bile acids raise cAMP in CHO cells expressing TGR5). The generic class was chosen over lithocholate (CHEBI:29744, most potent TGR5 agonist) or chenodeoxycholate (CHEBI:36234, raises plasma OXM in PMID:33459181) because the deorphanization paper does not single out one species and PMID:33459181 does not show CDCA acting through GPBAR1.
PCSK1 node deviates from the source spec: no 'has output' oxyntomodulin. GO-CAM best practice says not to capture has_output when the has_input is a gene product; the handoff is a causal edge to the OXM hormone activity unit instead.
Seam (steps 5->7): CREB1 has_input the GCG gene and is 'causally upstream of, positive effect' of PCSK1 endopeptidase activity. CREB1 supplies PCSK1's substrate (proglucagon) via transcription+translation; it does NOT regulate the convertase itself, so a regulation relation would misstate the mechanism. GO-CAM has no translation MF, so no separate synthesis node was created.
Source-cell biosynthetic chain for oxyntomodulin: GPBAR1 -> Gs -> ADCY6 -> cAMP -> PKA -> CREB1 -> (GCG transcription + translation, not represented) -> PCSK1 -> OXM. Companion to gomodel:6ab067da00005905 (OXM secretion/action via GLP1R), which shares the PCSK1->OXM step.

Steps, upstream to downstream:
1. G protein-coupled bile acid receptor activity, enabled by GPBAR1 [PMID 12524422]
   input: GNAS [PMID 12524422]
   occurs in: plasma membrane (part of type L enteroendocrine cell) [GO_REF:0000033]
   part of: adenylate cyclase-activating G protein-coupled receptor signaling pathway [PMID 12524422]
   small-molecule activator (+): bile acid anion
   directly positively regulates (+) step 2 (GNAS adenylate cyclase activator activity) [PMID 12524422]
2. adenylate cyclase activator activity, enabled by GNAS [PMID 17110384]
   input: ADCY6 [PMID 17110384]
   occurs in: plasma membrane (part of type L enteroendocrine cell) [GO_REF:0000052]
   part of: adenylate cyclase-activating G protein-coupled receptor signaling pathway [PMID 17110384]
   directly positively regulates (+) step 3 (ADCY6 adenylate cyclase activity) [PMID 17110384]
3. adenylate cyclase activity, enabled by ADCY6 [PMID 17110384]
   occurs in: plasma membrane (part of type L enteroendocrine cell) [GO_REF:0000033]
   output: 3',5'-cyclic AMP [PMID 17110384]
   part of: adenylate cyclase-activating G protein-coupled receptor signaling pathway [PMID 17110384]
4. cAMP-dependent protein kinase activity, enabled by PRKACA [PMID 21812984]
   input: CREB1 [GO_REF:0000024]
   occurs in: nucleus (part of type L enteroendocrine cell) [PMID 21085490]
   part of: cAMP/PKA signal transduction [GO_REF:0000024]
   small-molecule activator (+): 3',5'-cyclic AMP
   directly positively regulates (+) step 5 (CREB1 DNA-binding transcription activator activity, RNA polymerase II-specific) [GO_REF:0000024]
5. DNA-binding transcription activator activity, RNA polymerase II-specific, enabled by CREB1 [PMID 11522779]
   input: GCG [GO_REF:0000024]
   occurs in: nucleus (part of type L enteroendocrine cell) [PMID 11522779]
   part of: positive regulation of transcription by RNA polymerase II [GO_REF:0000024]
   is causally upstream of, positive effect (+) step 6 (PCSK1 serine-type endopeptidase activity) [GO_REF:0000024]
6. serine-type endopeptidase activity, enabled by PCSK1 [PMID 36343264]
   input: GCG [GO_REF:0000024, PMID 36343264]
   occurs in: secretory granule lumen (part of type L enteroendocrine cell) [PMID 8916141]
   part of: peptide hormone processing [PMID 36343264]
   directly positively regulates (+) step 7 (GCG hormone activity) [GO_REF:0000024, PMID 36343264]
7. hormone activity, enabled by GCG [PMID 27322465]
   occurs in: extracellular region [PMID 27322465]
   part of: adenylate cyclase-activating G protein-coupled receptor signaling pathway [PMID 17395766]

Gene products: ADCY6, CREB1, GCG, GNAS, GPBAR1, PCSK1, PRKACA